DAPL1 (Homo sapiens): relations recorded in Comparative Toxicogenomics Database

DAPL1 is affected by Lactic Acid [PMID 30851411]; MeIQx [PMID 20816883]; Resveratrol [PMID 23557933]; benzo[a]pyrene [PMID 27901495]; bis(2-ethylhexyl) phthalate [PMID 31163220]; formaldehyde [PMID 27664576]; hydroquinone [PMID 31256213]; methylarsonous acid [PMID 22108045]; nickel atom [PMID 24084258, 24768652]; propanal [PMID 26079696]; sodium arsenite [PMID 34032870]; sodium dodecyl sulfate [PMID 31734321]; valproic acid [PMID 23179753, 27188386, 28001369, 29154799].